Pathway: L-homocysteine biosynthesis
Organism: Maridesulfovibrio salexigens (strain ATCC 14822 / DSM 2638 / NCIMB 8403 / VKM B-1763) (Desulfovibrio salexigens)

Class: Amino-acid biosynthesis

Sub-pathway: L-homocysteine from S-adenosyl-L-homocysteine
Step 1 of 1: Adenosylhomocysteinase, gene ahcY (Desal_3077), UniProt C6C1F4, EC 3.13.2.1
  S-adenosyl-L-homocysteine + H2O = L-homocysteine + adenosine [RHEA:21708]
  Cofactors: NAD(+)
  Location: Cytoplasm
  Evidence for the pathway: by sequence model
